Regulator: PAWR (pro-apoptotic WT1 regulator)
Species: Homo sapiens
Database: CollecTRI2
Regulator class: transcription cofactor
Content: signed links from curated resources and from text mining of abstracts (ExTRI2); counts in brackets are statements of an increase or a decrease

Activated targets (21):
- APP (amyloid beta precursor protein): ExTRI2 (3 up, 0 down); PMID 11278808, 14627703
- ATF4 (activating transcription factor 4): ExTRI2; PMID 28720068
- BID (BH3 interacting domain death agonist): ExTRI2; PMID 23760770
- BNIP3 (BCL2 interacting protein 3): ExTRI2 (2 up, 0 down); PMID 32135176
- CAPN10 (calpain 10): ExTRI2; PMID 16091177
- CASP3 (caspase 3): ExTRI2 (3 up, 0 down); PMID 22184067, 20127709, 15359646
- CCN3 (cellular communication network factor 3): TRRUST; PMID 11502835
- CDH1 (cadherin 1): ExTRI2 (2 up, 0 down); PMID 29672923
- DAP (death associated protein): ExTRI2; PMID 15183120
- DAXX (death domain associated protein): ExTRI2 (2 up, 1 down); PMID 15183120, 15359646
- DIABLO (diablo IAP-binding mitochondrial protein): TFactS; PMID 18660514
- FOXO3 (forkhead box O3): ExTRI2; PMID 26913603
- HMGB1 (high mobility group box 1): ExTRI2; PMID 35645739
- HSPA5 (heat shock protein family A (Hsp70) member 5): ExTRI2; PMID 24282526
- IL6 (interleukin 6): ExTRI2; PMID 28259909
- ITGAM (integrin subunit alpha M): ExTRI2 (2 up, 0 down); PMID 22436970
- MAPK8 (mitogen-activated protein kinase 8): ExTRI2; PMID 12970181
- MIR200C (microRNA 200c): ExTRI2 (2 up, 0 down); PMID 33045679
- SNAI1 (snail family transcriptional repressor 1): ExTRI2 (2 up, 0 down); PMID 24503536
- TNFRSF10B (TNF receptor superfamily member 10b): ExTRI2; PMID 20127709
- TP53 (tumor protein p53): ExTRI2 (6 up, 2 down); PMID 32135176, 29656006, 35425699, 33039292

Repressed targets (31):
- TWIST1 (twist family bHLH transcription factor 1): ExTRI2; PMID 33039292, 29672923
- SLC5A7 (solute carrier family 5 member 7): ExTRI2 (0 up, 2 down); PMID 15090548
- XIAP (X-linked inhibitor of apoptosis): ExTRI2 (0 up, 5 down); PMID 18041764, 15316756, 16513168, 15877079, 20127709
- TOP1 (DNA topoisomerase I): ExTRI2; PMID 18676842
- CD63 (CD63 molecule): ExTRI2; PMID 19801445
- CHAT (choline O-acetyltransferase): ExTRI2 (0 up, 4 down); PMID 10960608
- PITX2 (paired like homeodomain 2): ExTRI2; PMID 19801652
- WT1 (WT1 transcription factor): ExTRI2; PMID 8943350
- PRKCZ (protein kinase C zeta): ExTRI2; PMID 15901738, 11755531
- MIR34A (microRNA 34a): ExTRI2; PMID 20433755
- BAX (BCL2 associated X, apoptosis regulator): ExTRI2 (1 up, 1 down); PMID 28720068, 15359646
- TERT (telomerase reverse transcriptase): ExTRI2; PMID 30186877
- BCL2 (BCL2 apoptosis regulator): ExTRI2, TRRUST (4 up, 18 down); PMID 11912153, 9989812, 10878585, 15183120, 12644474, 20127709, 15359646, 11424002 and 8 more
- CFLAR (CASP8 and FADD like apoptosis regulator): ExTRI2 (1 up, 2 down); PMID 16720717, 15316756, 20127709
- CDH2 (cadherin 2): GOA; PMID 25472717
- MDM2 (MDM2 proto-oncogene): ExTRI2 (1 up, 2 down); PMID 33039292
- NR0B1 (nuclear receptor subfamily 0 group B member 1): ExTRI2; PMID 10022915
- CDKN1A (cyclin dependent kinase inhibitor 1A): ExTRI2 (2 up, 2 down); PMID 29695515, 29656006, 20186924
- BIRC3 (baculoviral IAP repeat containing 3): ExTRI2 (0 up, 2 down); PMID 16513168, 15316756
- CCL11 (C-C motif chemokine ligand 11): ExTRI2; PMID 21764283
- CCL26 (C-C motif chemokine ligand 26): ExTRI2; PMID 21764283
- BECN1 (beclin 1): ExTRI2; PMID 25803782
- CEBPB (CCAAT enhancer binding protein beta): ExTRI2, GOA (0 up, 3 down); PMID 25472717
- VEGFA (vascular endothelial growth factor A): ExTRI2; PMID 20814219
- CCAR1 (cell division cycle and apoptosis regulator 1): ExTRI2 (2 up, 1 down); PMID 23975424
- SELP (selectin P): ExTRI2; PMID 19801445
- PTK2 (protein tyrosine kinase 2): ExTRI2 (0 up, 2 down); PMID 25472717
- VIM (vimentin): ExTRI2, GOA (2 up, 1 down); PMID 25472717, 24503536
- BIRC2 (baculoviral IAP repeat containing 2): ExTRI2 (1 up, 1 down); PMID 31217499, 16513168
- ZEB1 (zinc finger E-box binding homeobox 1): ExTRI2; PMID 33045679
- AKT1 (AKT serine/threonine kinase 1): ExTRI2 (2 up, 4 down); PMID 20127709, 18041764, 20814219, 19099901, 18650932

Targets with no sign in the literature, given a positive sign by the database's default rules (4):
- BACE1 (beta-secretase 1): ExTRI2; PMID 15671026
- DAPK3 (death associated protein kinase 3): ExTRI2; PMID 24983477
- DROSHA (drosha ribonuclease III): ExTRI2; PMID 20433755
- MTOR (mechanistic target of rapamycin kinase): ExTRI2; PMID 26463951
